Sacs (MGI:MGI:1354724)
Organism: Mus musculus
Type: Gene Ontology causal activity model

Annotated activities:
- Sacs has low-density lipoprotein particle receptor binding [sequence alignment: PMID 15082773]